Organism: Vitis vinifera (Grape)

Sub-pathway: protein N(6)-(lipoyl)lysine from octanoyl-[acyl-carrier-protein]
Step 2 of 2: Lipoyl synthase, mitochondrial, gene LIP1, UniProt A5CB81, EC 2.8.1.8
  [[Fe-S] cluster scaffold protein carrying a second [4Fe-4S](2+) cluster] + N(6)-octanoyl-L-lysyl-[protein] + 2 oxidized [2Fe-2S]-[ferredoxin] + 2 S-adenosyl-L-methionine + 4 H(+) = [[Fe-S] cluster scaffold protein] + N(6)-[(R)-dihydrolipoyl]-L-lysyl-[protein] + 4 Fe(3+) + 2 hydrogen sulfide + 2 5'-deoxyadenosine + 2 L-methionine + 2 reduced [2Fe-2S]-[ferredoxin] [RHEA:16585]
  Cofactors: [4Fe-4S] cluster
  Location: Mitochondrion
  Function: Catalyzes the radical-mediated insertion of two sulfur atoms into the C-6 and C-8 positions of the octanoyl moiety bound to the lipoyl domains of lipoate-dependent enzymes, thereby converting the octanoylated domains into lipoylated derivatives.
  Evidence for the pathway: by sequence model

Pathway: protein lipoylation via endogenous pathway (protein modification) in Vitis vinifera (Grape).
